belnacasan
Sus scrofa, Comparative Toxicogenomics Database, MeSH C520022

Interactions in context:
- belnacasan inhibits the reaction [[fumonisin B1 co-treated with deoxynivalenol] results in increased expression of GSDMD mRNA] (PMID 36309173)
- belnacasan inhibits the reaction [[fumonisin B1 co-treated with deoxynivalenol] results in increased expression of GSDMD protein] (PMID 36309173)
- belnacasan inhibits the reaction [[fumonisin B1 co-treated with deoxynivalenol] results in increased expression of IL18 mRNA] (PMID 36309173)
- belnacasan inhibits the reaction [[fumonisin B1 co-treated with deoxynivalenol] results in increased expression of IL18 protein] (PMID 36309173)
- belnacasan inhibits the reaction [[fumonisin B1 co-treated with deoxynivalenol] results in increased expression of IL1B mRNA] (PMID 36309173)
- belnacasan inhibits the reaction [[fumonisin B1 co-treated with deoxynivalenol] results in increased expression of IL1B protein] (PMID 36309173)
